A compound

Properties
* Formula: C25H30O4
* Exact mass: 394.2144
* Mol weight: 394.50

Classification
* Lipids > PR  Prenol lipids > PR01 Isoprenoids > PR0107 C40 isoprenoids (tetraterpenes)
* Phytochemical compounds > Terpenoids > Carotenoids and apocarotenoids > Apocarotenoids

Name of this compound: Bixin
KEGG compound C08582
Also called: Methyl (9-cis)-hydrogen-6,6'-diapo-psi,psi-carotenedioate

Cross-references
* CAS: 6983-79-5
* PubChem: 10775
* KNApSAcK: C00003762
* NIKKAJI: J9.821C
